One subsystem of iCstrKCNa01FB23 (BioModels MODEL2304270005), a genome-scale metabolic model of Corynebacterium striatum: 1 reaction and 1 gene.

reaction | equation | compartment | EC | gene rule | PMID
UDPglucose 6-dehydrogenase | H2O + 2 Nicotinamide adenine dinucleotide + UDPglucose => 3 H+ + 2 Nicotinamide adenine dinucleotide - reduced + UDP-D-glucuronate | cytosol | 1.1.1.22 | WP_086890620 | -

Subsystem: Ascorbate and aldarate metabolism